MNXR196040: hydroxycinnamoyl-CoA:anthocyanidin 3,5-diglucoside 5-O-glucoside-6'''-O-hydroxycinnamoyltransferase

Reaction: (E)-4-coumaroyl-CoA (MNXM1363816) + Pelargonin (MNXM1371951) = Pelargonidin 3-O-beta-D-glucoside 5-O-(6-coumaroyl-beta-D-glucoside) (MNXM1372534) + CoA (MNXM727276)
Mass and charge balanced.
EC numbers: 2.3.1.153 (anthocyanin 5-(6'''-hydroxycinnamoyltransferase))

The same reaction in each source database:
- ModelSEED rxn07670 (hydroxycinnamoyl-CoA:anthocyanidin 3,5-diglucoside 5-O-glucoside-6'''-O-hydroxycinnamoyltransferase; 5-O-glucoside-6'''-O-hydroxycinnamoyltransferase; R07880; hydroxycinnamoyl-CoA:anthocyanidin 3,5-diglucoside): 4-Coumaroyl-CoA + Pelargonin = CoA + Pelargonidin 3-O-beta-D-glucoside 5-O-(6-coumaroyl-beta-D-glucoside)
- ModelSEED rxn24476 (RXN-7843.c): 4-Coumaroyl-CoA + pelargonidin-3,5-diglucoside = CoA + pelargonidin-3,5-diglucoside-5-O-p-coumaroylglucoside
